Automatic matches of the figure's words to Homo sapiens gene names (unchecked): PTEN, PDK1, TSC2, TSC1, BAD, MDM2, RHEB

Caption: Key features of the phosphoinositide 3-kinase (PI3K) signaling pathway. Upon activation, class IA and B PI3Ks initiate signaling by phosphorylating phosphatidylinositol-4,5-bisphosphate (PI-4,5-P2) to generate phosphatidylinositol-3,4,5-trisphosphate (PIP3), which recruits AKT and 3-phosphoinositide-dependent kinase 1 (PDK1) to the plasma membrane. AKT-mediated phosphorylation can activate (arrows) or inhibit (bars) downstream proteins. PI3K signaling affects cell growth, apoptosis, cell-cycle regulation, glucose metabolism, and DNA repair. Some molecular details have been omitted from this diagram for simplicity.
Paper: Targeting the phosphoinositide 3-kinase pathway in hematologic malignancies. Elias Jabbour, et al. Haematologica. 2014 Jan;99(1):7-18. PMC4007928, Figure 1
Pathway figure: Key features of the phosphoinositide 3-kinase (PI3K) signaling pathway
